MLLs (myeloid/lymphoid or mixed-lineage leukemia (trithorax homolog, Drosophila))
Signalling relations curated in SPIKE. Organism: Homo sapiens.
The MLL genes encodes a DNA-binding protein that methylates histone H3 lys4 (H3K4) and positively regulates expression of target genes, including multiple HOX genes 

- Family with members: KMT2A, KMT2D, KMT2C, KMT2B, KMT2E
- Downstream: MLLs activates (+) the regulation of H3K4-met by H3K4-unmet by methylation, acting on H3K4-unmet [Eissenberg 2010, PMID 19703438]